Relations of Homo sapiens TAL1 in PhosphoSitePlus, through Pathway Commons

TAL1 has its phosphorylation controlled by AKT1 [PMID 15930267, 19406989]; MAPK3 [PMID 11904294, 19651622, 19690332, 23186163, 23749302, 27251275]; PRKACA [PMID 22310283, 23749302].